Gliotoxin
Cairina moschata, Comparative Toxicogenomics Database, MeSH D005912

Gliotoxin results in increased expression of mRNA:
- CASP1, CASP3, IL1B, IL6, NOS2, PTGS2, TNF (PMID 36990423)

Gliotoxin results in decreased expression of protein:
- CAT (PMID 36990423)

Gliotoxin results in increased expression of protein:
- GPT (PMID 36990423)

Interactions in context:
- Quercetin inhibits the reaction [Gliotoxin results in increased expression of CASP1 mRNA] (PMID 36990423)
- Quercetin inhibits the reaction [Gliotoxin results in increased expression of CASP3 mRNA] (PMID 36990423)
- Quercetin inhibits the reaction [Gliotoxin results in decreased expression of CAT protein] (PMID 36990423)
- Quercetin inhibits the reaction [Gliotoxin results in increased expression of GPT protein] (PMID 36990423)
- Quercetin inhibits the reaction [Gliotoxin results in increased expression of IL1B mRNA] (PMID 36990423)
- Quercetin inhibits the reaction [Gliotoxin results in increased expression of IL6 mRNA] (PMID 36990423)
- Quercetin inhibits the reaction [Gliotoxin results in increased expression of NOS2 mRNA] (PMID 36990423)
- Quercetin inhibits the reaction [Gliotoxin results in increased expression of PTGS2 mRNA] (PMID 36990423)
- Quercetin inhibits the reaction [Gliotoxin results in increased expression of TNF mRNA] (PMID 36990423)

Effects on cell and tissue processes:
- Gliotoxin results in increased detection of oxidative stress (PMID 36990423)
- [Gliotoxin results in increased detection of oxidative stress] which results in increased abundance of Malondialdehyde (PMID 36990423)
- Gliotoxin affects feeding behavior (PMID 36990423)
- Gliotoxin results in increased leukocyte migration involved in inflammatory response, in Kidney (PMID 36990423)
- Quercetin inhibits the reaction [Gliotoxin results in increased leukocyte migration involved in inflammatory response], in Kidney (PMID 36990423)
- Gliotoxin results in increased necrotic cell death, in Kidney (PMID 36990423)
- Quercetin inhibits the reaction [Gliotoxin results in increased necrotic cell death], in Kidney (PMID 36990423)
